Spin1 (MGI:MGI:109242)
Organism: Mus musculus
Type: Gene Ontology causal activity model

Annotated activities:
- Spin1 acts causally upstream of or within female meiotic nuclear division [curator inference: PMID 9590541]
Other statements:
- Spin1 (located in spindle (part of oocyte)) [direct assay: PMID 9053325]
- Spin1 (located in spindle) [direct assay: PMID 9590541]